Pathway figure: Regulation of adipogenesis by canonical Wnt signaling cascade
Paper: Adipose Tissue Engineering for Soft Tissue Regeneration. Jennifer H. Choi, et al. Tissue Eng Part B Rev. 2010 Aug;16(4):413-426. PMC2946881, F1
Automatic matches of the figure's words to Homo sapiens gene names (unchecked): LRP5, APC, CTNNB1

Caption: Regulation of adipogenesis by canonical Wnt signaling cascade. In the presence of Wnt signaling, adipogenesis is inhibited through β-catenin-mediated expression of Wnt target genes. Wnt pathway antagonists, including frizzled-related proteins (sFRPs), Wnt inhibitory factor (WIF-1), and Cerberus and Dickkopfs (Dkk), inhibit Wnt signaling and subsequently stimulate adipogenesis.
